Pathway figure: Expression Profiling of Differentiating Emerin-Null Myogenic Progenitor Identifies Molecular Pathways Implicated in Their Impaired Differentiation
Paper: Expression Profiling of Differentiating Emerin-Null Myogenic Progenitor Identifies Molecular Pathways Implicated in Their Impaired Differentiation. Ashvin Iyer, et al. Cells. 2017 Dec;6(4):38. PMC5755497, F10a
Text mining of the figure suggests these Homo sapiens genes: POLD1, WEE1, ABL1, MDM2, MDM4, MYT1, BRCA2, BRCA1, RPS6KA4, RPS6KA6, CDC25C, EP300, KITLG, TOP2A, TOP2B, TRIP12, TP53, CDC25B, CKS1B, RPS6KA1, CDC25A, ATM, ATR, PRKDC, YWHAQ, RPS6KA2, RPS6KA3, AURKA, BORA, MLIP, RPRM, CHEK1, CHEK2, PLK1, PPM1D, KAT2B, RPS6KA5

Caption: Ingenuity pathway analysis of differentially expressed genes unique to wildtype cells during transition from day 1 to day 2 of differentiation. (A) The top canonical pathway enriched from genes differentially expressed only in wildtype cells was the Cell Cycle: G2/M DNA Damage Checkpoint Regulation pathway. The network was generated through the use of IPA (Ingenuity Systems, www.ingenuity.com) on normalized mRNA values. Nodes represent molecules in a pathway, while the biological relationship between nodes is represented by a line (edge). Edges are supported by at least one reference in the Ingenuity Knowledge Base. The intensity of color in a node indicates the degree of up- (red) or down- (green) regulation. Nodes are displayed using shapes that represent the functional class of a gene product (Circle = Other, Nested Circle = Group or Complex, Rhombus = Peptidase, Square = Cytokine, Triangle = Kinase, Vertical ellipse = Transmembrane receptor). Edges are marked with symbols to represent the relationship between nodes (Line only = Binding only, Flat line = inhibits, Solid arrow = Acts on, Solid arrow with flat line = inhibits and acts on, Open circle = leads to, Open arrow = translocates to). (B) Biological Function Analysis with IPA on genes differentially expressed only in wildtype cells during transition from day 1 to day 2 of differentiation identified DNA replication (p-value: <0.05) as the top pathway. The figure represents genes that are associated with a particular biological function that are altered in the uploaded dataset. Genes that are upregulated are displayed within red nodes and those down-regulated are displayed within green nodes. The intensity of the color in a node indicates the degree of up-(red) or down-(green) regulation. The shapes of the nodes reflect the functional class of each gene product: transcriptional regulator (horizontal ellipse), transmembrane receptor (vertical ellipse), enzyme (vertical rhombus), cytokine/growth factor (square), kinase (inverted triangle) and complex/group/other (circle). An orange line indicates predicted upregulation, whereas a blue line indicates predicted downregulation. A yellow line indicates expression being contradictory to the prediction. Gray line indicates that direction of change is not predicted. Solid or broken edges indicate direct or indirect relationship, respectively.
